Relations of Homo sapiens EPPIN in Comparative Toxicogenomics Database, through Pathway Commons
Gene-to-gene relations here were derived automatically, often by joining two papers through a shared chemical. They need not mean that one gene acts on the other.

EPPIN is affected by CGP 52608 [PMID 28238834]; Resveratrol [PMID 23557933]; aflatoxin B1 [PMID 27153756]; benzo[a]pyrene [PMID 27901495]; cadmium dichloride [PMID 26472689, 33453195]; dimethyl sulfoxide [PMID 24834073]; valproic acid [PMID 29154799].
EPPIN is in a complex with RORA.